Organism: Homo sapiens

Receptors in cell-cell communication lists:
FFAR4 (Free fatty acid receptor 4): listed by MetaLinksDB; metabolite binding; score 900

Ligand: Adrenic acid